SKA1: pathway-derived functional interactions
Reactome functional interaction network. Organism: Homo sapiens.

SKA1 is acted on by [catalysis, same complex, shared input] PLK1.
SKA1 is acted on by [catalysis] CCNB1, CCNB2, CDK1, ESPL1.
SKA1 is functionally linked, without direction, to [same complex, same reaction, shared input] CDC42, DIAPH2.
SKA1 is functionally linked, without direction, to [same complex, shared input] AHCTF1, AURKB, B9D2, BIRC5, BUB1, BUB1B, BUB3, CDC20, CDCA5, CDCA8, CENPA, CENPC, CENPE, CENPF, CENPH, CENPI, CENPK, CENPL, CENPM, CENPN, CENPO, CENPP, CENPQ, CENPS, CENPT, CENPU, CKAP5, CLASP1, CLASP2, CLIP1, DSN1, DYNC1H1, DYNC1I1, DYNC1I2, DYNC1LI1, DYNC1LI2, DYNLL1, DYNLL2, EML4, ERCC6L, INCENP, ITGB3BP, KIF18A, KIF2A, KIF2B, KIF2C, KNL1, KNTC1, MAD1L1, MAD2L1, MAPRE1, MIS12, NDC80, NDE1, NDEL1, NSL1, NUDC, NUF2, NUP107, NUP133, NUP160, NUP37, NUP43, NUP85, NUP98, PAFAH1B1, PDS5A, PDS5B, PMF1, PPP1CC, RAD21, RANBP2, RANGAP1, RCC2, RPS27, SEC13, SEH1L, SGO1, SGO2, SKA2, SMC1A, SMC3, SPC24, SPC25, SPDL1, STAG1, STAG2, TAOK1, WAPL, XPO1, ZW10, ZWILCH, ZWINT.